Pathway figure: Interplay between Hepatitis E Virus and Host Cell Pattern Recognition Receptors
Paper: Interplay between Hepatitis E Virus and Host Cell Pattern Recognition Receptors. Pradip Devhare, et al. Int J Mol Sci. 2021 Sep;22(17):9259. PMC8431321, F2
Text mining of the figure suggests these Homo sapiens genes: MAVS, SIRPA, IRF3, TBK1, TLR3, TLR7, TLR2, MYD88, TLR4, TMEM134
Text mining of the figure suggests these Mus musculus genes: pcp, Mavs, Sirpa, Irf3, Tbk1, Tlr3, Tlr7, Tlr2, Myd88, Tlr4, Tmem134

Caption: Recognition of Hepatitis E virus (HEV) by host cell pattern recognition receptors (PRRs) and viral strategies to evade antiviral signaling. HEV attaches to host cell heparin sulfate proteoglycans (HSPGs) and enters by clathrin-mediated endocytosis. Release of viral genomic RNA in cytoplasm and RNA replication intermediates are sensed by host cell PRRs like retinoic-inducible gene-I (RIG-I), melanoma differentiation-associated protein 5 (MDA5), and endosomal Toll-like receptor 3 (TLR3). This triggers their downstream signaling cascades, including IRF3 and NF-κB, leading to the production of IFNs and inflammatory cytokines/chemokines. Activation of the inflammatory pathway by replication-defective (UV inactivated) virus through TLR adaptors (MyD88 and TRIF) implicates the plausible role of TLR2 and TLR4 in recognizing HEV capsid structure. On the other hand, HEV has evolved several molecular mechanisms to evade antiviral responses through interplays between viral encoded and host cell proteins. ORF1 encoded proteins PCP and MeT interfere with RLR signaling while X domain, ORF2 and ORF3 inhibit transcriptional activation of IRF3 by reducing its phosphorylation. Conversely, ORF3 enhances IFN signaling by Ubiquitination-mediated stabilization of RIG-I. ORF2 and ORF3 also inhibit NF-κB signaling and ORF2 mediated negative regulation of NF-κB signaling is relieved by interaction and colocalization of cellular protein TMEM134 with ORF2. Abbreviations: IKKε: IκB-kinase-epsilon; TBK1: TANK-binding kinase 1 (TBK1); IRF3: IFN regulatory protein 3; MAVS: mitochondrial antiviral-signaling protein; SIRP-α: signal regulator protein alpha; UV: Ultraviolet; Ub: ubiquitin; TMEM134—Transmembrane Protein 134.
